Relations of Homo sapiens EED in Comparative Toxicogenomics Database, through Pathway Commons
Pathway Commons computed the links between genes from records about chemicals. Many just mean that two genes share a chemical or a treatment in the cited papers.

EED has its expression controlled by NOG [PMID 27188386].
EED is affected by Copper [PMID 24690739]; Enterolactone [PMID 19167446]; Resveratrol [PMID 19167446, 23557933]; aflatoxin B1 [PMID 27153756]; amiodarone [PMID 19774075]; azoxystrobin [PMID 33512557]; benzene [PMID 19162166]; benzo[a]pyrene [PMID 19770486, 21839799, 22228805, 32234424]; benzo[a]pyrene diol epoxide I [PMID 19150397]; bisphenol A [PMID 29275510, 33221593, 36508816]; copper(II) sulfate [PMID 19549813]; coumestrol [PMID 19167446]; cyclosporin A [PMID 20106945, 25562108]; disulfiram [PMID 24690739]; dorsomorphin [PMID 27188386]; enzalutamide [PMID 32805266]; formaldehyde [PMID 23649840]; ivermectin [PMID 32959892]; leflunomide [PMID 28988120]; methyl methanesulfonate [PMID 23649840]; methylmercury chloride [PMID 28001369]; paracetamol [PMID 22230336]; quinolin-8-ol [PMID 21632981]; valproic acid [PMID 23179753, 26272509, 27188386].
EED is in a complex with AR; EZH2 [PMID 9584199, 11158321, 12351676, 12435631, 14681455, 15684044 and 7 more]; SUZ12 [PMID 12351676, 12435631, 14681455, 15882624, 22315224, 27121947 and 4 more].